Equation: a 1-O-alkylglycerone 3-phosphate + NADPH + H(+) = a 1-O-alkyl-sn-glycero-3-phosphate + NADP(+)
Participants:
- a 1-O-alkylglycerone 3-phosphate [1-alkylglycerone 3-phosphate(2−)]: CHEBI:73315; formula C3H4O6PR, charge -2; SMILES *OCC(=O)COP(=O)([O-])[O-]
- NADPH [NADPH(4−)]: CHEBI:57783; formula C21H26N7O17P3, charge -4; SMILES NC(=O)C1=CN([C@@H]2O[C@H](COP(=O)([O-])OP(=O)([O-])OC[C@H]3O[C@@H](n4cnc5c(N)ncnc54)[C@H](OP(=O)([O-])[O-])[C@@H]3O)[C@@H](O)[C@H]2O)C=CC1
- H(+) [hydron]: CHEBI:15378; formula H, charge 1; SMILES [H+]
- a 1-O-alkyl-sn-glycero-3-phosphate [1-alkyl-sn-glycerol 3-phosphate(2−)]: CHEBI:58014; formula C3H6O6PR, charge -2; SMILES [1*]OC[C@@H](O)COP(=O)([O-])[O-]
- NADP(+) [NADP(3−)]: CHEBI:58349; formula C21H25N7O17P3, charge -3; SMILES NC(=O)c1ccc[n+]([C@@H]2O[C@H](COP(=O)([O-])OP(=O)([O-])OC[C@H]3O[C@@H](n4cnc5c(N)ncnc54)[C@H](OP(=O)([O-])[O-])[C@@H]3O)[C@@H](O)[C@H]2O)c1
Reaction SMILES (left to right): *OCC(=O)COP(=O)([O-])[O-].NC(=O)C1=CN([C@@H]2O[C@H](COP(=O)([O-])OP(=O)([O-])OC[C@H]3O[C@@H](N4C=NC5=C4N=CN=C5N)[C@H](OP(=O)([O-])[O-])[C@@H]3O)[C@@H](O)[C@H]2O)C=CC1.[H+]>>[1*]OC[C@@H](O)COP(=O)([O-])[O-].NC(=O)C1=CC=C[N+]([C@@H]2O[C@H](COP(=O)([O-])OP(=O)([O-])OC[C@H]3O[C@@H](N4C=NC5=C4N=CN=C5N)[C@H](OP(=O)([O-])[O-])[C@@H]3O)[C@@H](O)[C@H]2O)=C1
Status: approved, chemically balanced.
General form of 2 reaction(s):
- 1-O-hexadecylglycerone 3-phosphate + NADPH + H(+) = 1-O-hexadecyl-sn-glycero-3-phosphate + NADP(+) (RHEA:40939)
- 1-(9Z-octadecenoyl)-sn-glycero-3-phosphate + NADP(+) = 1-(9Z)-octadecenoylglycerone 3-phosphate + NADPH + H(+) (RHEA:66452)

Enzymes curated in Swiss-Prot (10 proteins, 10 organisms):
- Saccharomyces cerevisiae (strain ATCC 204508 / S288c) (Baker's yeast): AYR1 (P40471; experimental; PMID:10617610)
- Bos taurus (Bovine): DHRS7B (Q3T0R4; by similarity)
- Danio rerio (Zebrafish) (Brachydanio rerio): dhrs7b (Q566S6; by similarity)
- Homo sapiens (Human): DHRS7B (Q6IAN0; by similarity)
- Mus musculus (Mouse): Dhrs7b (Q99J47; curator inference; PMID:22863804)
- Pongo abelii (Sumatran orangutan) (Pongo pygmaeus abelii): DHRS7B (Q5R6U1; by similarity)
- Rattus norvegicus (Rat): Dhrs7b (Q5RJY4; by similarity)
- Schizosaccharomyces pombe (strain 972 / ATCC 24843) (Fission yeast): ayr1 (Q09851; by similarity)
- Xenopus laevis (African clawed frog): dhrs7b (Q0IH28; by similarity)
- Xenopus tropicalis (Western clawed frog) (Silurana tropicalis): dhrs7b (Q0VFE7; by similarity)

Literature: PMID:9295290

Enzyme classification: EC 1.1.1.101, acylglycerone-phosphate reductase
Gene Ontology function: GO:0000140 acylglycerone-phosphate reductase (NADP+) activity
Cross-references: KEGG R04360
Rhea entry RHEA:36175.
